A human signalling or metabolic network element (an asterisk marks a variant)

## Definition
AngII -> AGTR1 -> GNAQ -> PLCB -> IP3 -> Ca2+ -> CALM -> CAMK -> CREB => CYP11B2 -> Aldosterone

## Steps
Step 1: AngII (Angiotensin II) activates AGTR1.
Step 2: AGTR1 activates GNAQ.
Step 3: GNAQ activates PLCB (PLCB1, PLCB2, PLCB3, PLCB4).
Step 4: PLCB leads to IP3 (D-myo-Inositol 1, 4, 5-trisphosphate).
Step 5: IP3 leads to Ca2+ (Calcium cation).
Step 6: Ca2+ activates CALM (CALM1, CALM2, CALM3).
Step 7: CALM activates CAMK (CAMK1, CAMK1D, CAMK1G, CAMK2A, CAMK2B, CAMK2D, CAMK2G, CAMK4).
Step 8: CAMK activates CREB (CREB3, CREB1, ATF2, ATF6B, CREB3L4, ATF4, CREB3L2, CREB3L3, CREB3L1, CREB5).
Step 9: CREB induces expression of CYP11B2.
Step 10: CYP11B2 leads to Aldosterone.

## Metabolites
Angiotensin II (C02135)
D-myo-Inositol 1,4,5-trisphosphate (C01245)
Calcium cation (C00076)
Aldosterone (C01780)

## Genes
AGTR1; angiotensin II receptor type 1 (GeneID 185)
GNAQ; G protein subunit alpha q (GeneID 2776)
PLCB1; phospholipase C beta 1 (GeneID 23236)
PLCB2; phospholipase C beta 2 (GeneID 5330)
PLCB3; phospholipase C beta 3 (GeneID 5331)
PLCB4; phospholipase C beta 4 (GeneID 5332)
CALM1; calmodulin 1 (GeneID 801)
CALM2; calmodulin 2 (GeneID 805)
CALM3; calmodulin 3 (GeneID 808)
CAMK1; calcium/calmodulin dependent protein kinase I (GeneID 8536)
CAMK1D; calcium/calmodulin dependent protein kinase ID (GeneID 57118)
CAMK1G; calcium/calmodulin dependent protein kinase IG (GeneID 57172)
CAMK2A; calcium/calmodulin dependent protein kinase II alpha (GeneID 815)
CAMK2B; calcium/calmodulin dependent protein kinase II beta (GeneID 816)
CAMK2D; calcium/calmodulin dependent protein kinase II delta (GeneID 817)
CAMK2G; calcium/calmodulin dependent protein kinase II gamma (GeneID 818)
CAMK4; calcium/calmodulin dependent protein kinase IV (GeneID 814)
CREB3; cAMP responsive element binding protein 3 (GeneID 10488)
CREB1; cAMP responsive element binding protein 1 (GeneID 1385)
ATF2; activating transcription factor 2 (GeneID 1386)
ATF6B; activating transcription factor 6 beta (GeneID 1388)
CREB3L4; cAMP responsive element binding protein 3 like 4 (GeneID 148327)
ATF4; activating transcription factor 4 (GeneID 468)
CREB3L2; cAMP responsive element binding protein 3 like 2 (GeneID 64764)
CREB3L3; cAMP responsive element binding protein 3 like 3 (GeneID 84699)
CREB3L1; cAMP responsive element binding protein 3 like 1 (GeneID 90993)
CREB5; cAMP responsive element binding protein 5 (GeneID 9586)
CYP11B2; cytochrome P450 family 11 subfamily B member 2 (GeneID 1585)

This network is Angiotensin-aldosterone signaling pathway.
KEGG network element N00301, Homo sapiens
Type: Reference

## Network maps
Renin-angiotensin-aldosterone signaling (nt06316)

## Pathways
Aldosterone synthesis and secretion (hsa04925)

## References
Hattangady NG et al. Acute and chronic regulation of aldosterone production. Mol Cell Endocrinol 350:151-62 (2012) PMID:21839803
Bollag WB. Regulation of aldosterone synthesis and secretion. Compr Physiol 4:1017-55 (2014) PMID:24944029
